Caption: Hypothetical model of WRKY22’s role in plant response to abiotic (left) and biotic (right) stresses. Changes in, for example, light, temperature and touch are perceived via sensors and ion channels; plant invasion by organisms such as bacteria and aphids is mainly perceived via pattern-recognition (PR) receptors. These stimuli induce WRKY22 directly via MAPK cascades (; ), or indirectly via SA accumulation (; ). Alternatively, aphid effectors secreted via the saliva may induce WRKY22 via PR-receptor-independent routes. WRKY22 subsequently integrates signalling of the JA and SA pathway, by inhibiting or activating specific transcription factors (TFs) and other regulatory genes.
Paper: AtWRKY22 promotes susceptibility to aphids and modulates salicylic acid and jasmonic acid signalling. Karen J. Kloth, et al. J Exp Bot. 2016 May;67(11):3383-3396. PMC4892728, F10
Pathway figure: WRKY22’s role in plant response to abiotic (left) and biotic (right) stresses
